Reaction: H2O + 3',5'-Cyclic diGMP <-> 5'-Phosphoguanylyl(3'->5')guanosine (SABIO-RK)

Escherichia coli: cyclic-guanylate-specific phosphodiesterase (EC 3.1.4.52), pdeL (P21514). Source: The ubiquitous protein domain EAL is a cyclic diguanylate-specific phosphodiesterase: enzymatically active and inactive EAL domains (PMID 15995192).
  - 3',5'-Cyclic diGMP + H2O => 5'-Phosphoguanylyl(3'->5')guanosine; cofactor Mg2+; rate law Michaelis-Menten; recombinant; pH 9.35, 37 °C; concentration(unknown compound) 8e-08 M, Vmax 12.5 mol s^-1 mol^-1, Km(3',5'-Cyclic diGMP) 2.5e-05 M, concentration(Mg2+) 0.005 M, concentration(3',5'-Cyclic diGMP) 2e-05 to 0.00025 M
  - H2O + 3',5'-Cyclic diGMP => 5'-Phosphoguanylyl(3'->5')guanosine; cofactor Mg2+; rate law Michaelis-Menten; recombinant; pH 9.35, 37 °C; concentration(unknown compound) 8e-08 M, concentration(Mg2+) 0.005 M, Vmax 16.67 mol s^-1 mol^-1, concentration(3',5'-Cyclic diGMP) 2e-05 to 0.00025 M, Km(3',5'-Cyclic diGMP) 0.00013 M
Escherichia coli: cyclic-guanylate-specific phosphodiesterase (EC 3.1.4.52), dosP (P76129). Source: The ubiquitous protein domain EAL is a cyclic diguanylate-specific phosphodiesterase: enzymatically active and inactive EAL domains (PMID 15995192).
  - H2O + 3',5'-Cyclic diGMP => 5'-Phosphoguanylyl(3'->5')guanosine; cofactor Mg2+; rate law Michaelis-Menten; recombinant; pH 9.35, 37 °C; concentration(unknown compound) 8e-08 M, concentration(Mg2+) 0.005 M, concentration(3',5'-Cyclic diGMP) 2e-05 to 0.00025 M, Vmax 1.667 mol s^-1 mol^-1, Km(3',5'-Cyclic diGMP) 3.6e-05 M